Relations of Homo sapiens ferroheme o(2-) in HumanCyc, through Pathway Commons
These relations were computed from reaction records, so a cited paper may support only one of the underlying steps.

ferroheme o(2-) is used to produce ferroheme a.